Type: metabolite

Targets:
GluN1 [GRIN1] (agonist, non-selective; human)
GluN2A [GRIN2A] (agonist, non-selective; human; GluN2D > GluN2C = GluN2B > GluN2A)
GluN2B [GRIN2B] (agonist, non-selective; human; GluN2D > GluN2C = GluN2B > GluN2A)
GluN2C [GRIN2C] (agonist, non-selective; human; GluN2D > GluN2C = GluN2B > GluN2A)
GluN2D [GRIN2D] (agonist, non-selective; human; GluN2D > GluN2C = GluN2B > GluN2A)

Ligand: D-aspartic acid